Relations of Homo sapiens PLA2G2D in Recon X, through Pathway Commons
The pairs below are inferred automatically from reactions and complexes. Any citations are for those, not for the pair itself.

PLA2G2D catalyses a step that follows the step catalysed by ABCB4 [PMID 7912658, 8300559, 9188469, 9272153, 9886417, 10455175 and 4 more].
PLA2G2D catalyses a step that precedes the step catalysed by SLC27A4 [PMID 9, 2009, 8300559, 9188469, 9272153, 9886417 and 7 more].
PLA2G2D controls consumption of 1,2-diacyl-sn-glycero-3-phosphocholine(1+) [PMID 8300559, 9188469, 9272153, 9886417, 10455175, 10681567 and 2 more].
PLA2G2D controls production of lysophosphatidylcholine [PMID 8300559, 9188469, 9272153, 9886417, 10455175, 10681567 and 2 more].